Text mining of the figure suggests these Homo sapiens genes: MAK, TFAM, TF, PPRC1

Caption: Mitochondrial biogenesis pathways. Downregulation of differentially expressed genes ACSS2, CHD9, IDH2, SOD2, MEF2C, PPARA, PPARGC1A, and PPARGC1B causes inhibition of the mitochondrial biogenesis process in breast cancer
Paper: Unraveling the Mystery of Energy-Sensing Enzymes and Signaling Pathways in Tumorigenesis and Their Potential as Therapeutic Targets for Cancer. Zeenat Mirza, et al. Cells. 2024 Sep;13(17). PMC11394487, F2
Pathway figure: Mitochondrial biogenesis pathways
